EC 1.8.4.11: peptide-methionine (S)-S-oxide reductase (BRENDA) (part 11 of 12)

Application:
- analysis (rapid and specific microplate assay to monitor MsrA activity based on oxidation of dithiothreitol, whose color can be produced by reacting with Ellman's reagent); Rattus norvegicus [Wu 2013]
- analysis (with MsrA adsorbed on glassy carbon and boron doped diamond electrodes surface, the first step reaction step corresponds to the oxidation of tyrosine and tryptophan residues and occurs for the same potential. The second step is histidine oxidation, and the third, at higher potentials, the second tryptophan oxidation. MsrA adsorbs on the hydrophobic carbon electrode surface preferentially through the three hydrophobic domains, C1, C2 and C3, which contain the tyrosine, tryptophan and histidine residues); Escherichia coli [Enache 2013]
- biotechnology enzyme is a target for modification of redox-dependent regulation; Arabidopsis thaliana [Gustavsson 2002]
- medicine (Caenorhabditis elegans model of the human amyloidogenic disease inclusion body myositis. In a constitutive transgenic Abeta strain that lacks MSRA-1, the number of amyloid aggregates decreases while the number of oligomeric Abeta species increases. The results correlate with enhanced synaptic dysfunction and mislocalization of the nicotinic acetylcholine receptor ACR-16 at the neuromuscular junction); Caenorhabditis elegans [Minniti 2015]
- medicine (MSRA gene on chromosome 8p might possess metastasis suppressor activity in hepatocellular carcinoma); Homo sapiens [Lei 2007]
- medicine (MsrA efficiently reduces oxidized methionine residues in recombinant alpha-synuclein. Enhancing MsrA function may be a reasonable therapeutic strategy in Parkinson's disease); Bos taurus [Liu 2008]
- medicine (interventions focusing on the enzymatic reduction of oxidized methionine catalyzed by MSRA represents a new prevention and therapeutic approach for Parkinsons disease and potentially for other neurodegenerative diseases involving oxidative stress); Homo sapiens [Wassef 2007]
- medicine (mouse model of Alzheimer's disease, a mouse that overexpresses amyloid precursor protein and Abeta in neurons. Lack of MsrA fosters the formation of methionine sulfoxide in proteins. MsrA-deficient mice expressing amyloid precursor protein exhibit higher levels of soluble Abeta in brain. Mitochondrial respiration and the activity of cytochrome c oxidase are compromised in the MsrA-deficient mice expressing amyloid precursor protein compared with control mice); Mus musculus [Moskovitz 2016]
- synthesis (enzyme can be useful in the development and action of anti-cancer and anti-inflammation drugs); Escherichia coli, Bos taurus [Weissbach 2005]
- synthesis (reductive resolution for the synthesis of optically active sulfoxides. Whole-cell system expressing recombinant pmMsrA protein is designed for the preparation of chiral sulfoxides with R configuration through reductive resolution of racemic sulfoxides); Pseudomonas monteilii [Yang 2017]
- synthesis (the enzyme can effectively accomplish the preparation of (R)-sulfoxides with approximately 50% yield and 94-99% enantiomeric excess through asymmetric reductive resolution of racemic sulfoxide. With the establishment of the enzyme regeneration system, the initial substrate concentration can be increased 40-100times. The (R)-sulfoxides are obtained with high enantioselectivity under the substrate concentration up to 200 mm (approximately 32 g/L), representing a quite high substrate concentration in biocatalytic preparation of chiral sulfoxides. This system shows fairly good activity and enantioselectivity towards a series of ortho- and para-substituted phenyl methyl sulfoxides under high substrate concentration); Pseudomonas monteilii [Peng 2018]
- synthesis (the study supports that the asymmetric reductive resolution of rac-sulfoxides using MsrA would become an effective strategy for the green synthesis of optically pure sulfoxides); Pseudomonas alcaliphila [Yang 2019]

Names used:
- the enzyme belongs to the Msr family of enzymes; Staphylococcus aureus, Mus musculus, Escherichia coli, Homo sapiens, Sus scrofa, Saccharomyces cerevisiae, Arabidopsis thaliana [Moskovitz 2005b]
- the enzyme belongs to the peptide methionine sulfoxide reductase A, PMSRA, gene family; Arabidopsis thaliana [Romero 2006]
- ecdysone-induced protein 28/29 kDa; Drosophila melanogaster [Kim 2006]
- FMsr; Escherichia coli [Moskovitz 2000]
- LIC_10545; Leptospira interrogans [Sasoni 2021]
- LIC_12978; Leptospira interrogans [Sasoni 2021]
- linmsra1; Leptospira interrogans [Sasoni 2021]
- linmsra2; Leptospira interrogans [Sasoni 2021]
- LMJF_07_1140; Leishmania major [Sansom 2013]
- methionine sulfoxide reductase; Escherichia coli, Mus musculus, Saccharomyces cerevisiae, Neisseria meningitidis, Staphylococcus aureus, Bos taurus, Drosophila melanogaster, Haemophilus influenzae, Homo sapiens, Neisseria gonorrhoeae, Streptococcus pneumoniae, Helicobacter pylori, Dickeya chrysanthemi, Streptococcus gordonii, Sus scrofa, Arabidopsis thaliana, Mycoplasma genitalium, Sinorhizobium meliloti, Bacillus subtilis, Mycolicibacterium smegmatis, Mycobacterium tuberculosis, Vibrio cholerae serotype O1, Aggregatibacter actinomycetemcomitans, Xanthomonas campestris, Nicotiana tabacum, Rattus norvegicus [Grimaud 2001, Moskovitz 2001, Moskovitz 2000, Olry 2002, Moskovitz 2002, Etienne 2003, Weissbach 2005, Moskovitz 2005a, Ezraty 2005, Boschi-Muller 2005, Singh 2003, Stadtman 2002, Lowther 2002, Koc 2004, Beraud 2002, Kwak 2012, Dokainish 2013, Liu 2013, Liu 2017]
- methionine sulfoxide reductase A; Mycobacterium tuberculosis, Neisseria meningitidis, Homo sapiens, Drosophila melanogaster, Mus musculus, Staphylococcus aureus, Escherichia coli, Sus scrofa, Saccharomyces cerevisiae, Arabidopsis thaliana, Macaca mulatta, Bos taurus, Caenorhabditis elegans, Aspergillus nidulans, Rattus norvegicus, Clostridium sp., Trypanosoma cruzi, Gracilaria gracilis, Solanum lycopersicum, Salmonella enterica subsp. enterica serovar Typhimurium, Mycoplasma pneumoniae, Haloferax volcanii [Taylor 2003, Antoine 2003, Kantorow 2004, Schallreuter 2006, Kim 2006, Moskovitz 2005b, Lee 2006, Hanbauer 2006, Yermolaieva 2004, Cabreiro 2007, Pal 2007, Liu 2008, Gand 2007, Wassef 2007, Minniti 2009, Ogawa 2010, Brennan 2009, Salmon 2009, Soriani 2009, Pascual 2009, Le 2009, Oien 2010, Kim 2009, Kwak 2010, Zhao 2010]
- methionine sulfoxide reductase A; further papers [Arias 2010, Kim 2013, Couturier 2012, Lim 2013, Lim 2012, Jia 2011, Lim 2011, Dai 2012, Jiang 2020, Singh 2017b, Singh 2017c, Sarkhel 2017, Deng 2018, Das 2020, Arias 2020, Fu 2017]
- methionine sulfoxide reductases A; Homo sapiens, Mus musculus [Cabreiro 2009, Kim 2008]
- methionine sulfoxide-S-reductase; Caenorhabditis elegans [Lee 2005]
- methionine sulphoxide reductase; Helicobacter pylori [Alamuri 2004]
- methionine sulphoxide reductase A; Rattus norvegicus [Vougier 2003, Haenold 2007]
- methionine-S-sulfoxide reductase; Mus musculus [Kim 2005]
- MetSO-L12 reductase; Escherichia coli [Brot 1981]
- mrsA; Mus musculus [Kim 2014]
- MSR; Haemophilus influenzae, Escherichia coli, Neisseria meningitidis, Streptococcus pneumoniae, Helicobacter pylori, Streptococcus gordonii, Rattus norvegicus [Weissbach 2005, Alamuri 2004, Liu 2017]
- MSR10 (isoform); Trypanosoma cruzi [Arias 2010]
- MSR180 (isoform); Trypanosoma cruzi [Arias 2010]
- MsrA; Escherichia coli, Mus musculus, Saccharomyces cerevisiae, Bos taurus, Mycobacterium tuberculosis, Mycoplasma genitalium, Neisseria meningitidis, Homo sapiens, Streptococcus pneumoniae, Caenorhabditis elegans, Staphylococcus aureus, Rattus norvegicus, Drosophila melanogaster, Dickeya chrysanthemi, Sus scrofa, Arabidopsis thaliana, Sinorhizobium meliloti, Bacillus subtilis, Mycolicibacterium smegmatis, Neisseria gonorrhoeae, Helicobacter pylori, Vibrio cholerae serotype O1, Aggregatibacter actinomycetemcomitans, Xanthomonas campestris, Solanum lycopersicum, Deinococcus radiodurans, Brucella anthropi, Macaca mulatta, Populus trichocarpa, Methanosarcina barkeri, Haloarcula marismortui, Methanothermobacter thermautotrophicus, Halobacterium salinarum, Natronomonas pharaonis, Sulfolobus acidocaldarius, Saccharolobus solfataricus, Clostridium tetani, Methanococcus maripaludis, Methanosarcina mazei, Thermococcus kodakarensis, Ferroplasma acidarmanus, Methanosarcina acetivorans, Picrophilus torridus, Methanococcoides burtonii, Campylobacter jejuni, Aspergillus nidulans, Clostridium sp., Gracilaria gracilis, Salmonella enterica, Salmonella enterica subsp. enterica serovar Typhimurium, Pseudomonas monteilii, Mycoplasma pneumoniae, Trypanosoma cruzi, Yarrowia lipolytica, Pichia kudriavzevii, Rhizopus microsporus var. chinensis, Rhizopus microsporus, Hortaea werneckii, Crucibulum laeve, Dendrothele bispora, Tulasnella calospora, Ramaria rubella, Coprinellus micaceus, Coniochaeta sp. 2T2.1 v1.0, Absidia repens, Smittium mucronatum, Smittium culicis, Gonapodya prolifera, Haloferax volcanii, Pseudomonas alcaliphila [Grimaud 2001, Moskovitz 2001, Moskovitz 2000, Lowther 2000, St.John 2001, Dhandayuthapani 2001, Ruan 2002, Olry 2002, Hansel 2002, Weissbach 2002, Lee 2005, Moskovitz 2002, Spector 2003, Vougier 2003, Weissbach 2005, Moskovitz 2005a, Ezraty 2005, Boschi-Muller 2005, Kauffmann 2005, Petropoulos 2005, Picot 2004, Tamburro 2004, Taylor 2003, Antoine 2003, Vougier 2004]
- MsrA; further papers [Stadtman 2002, Lowther 2002, Koc 2004, Kantorow 2004, Tete-Favier 2000, Schallreuter 2006, Kim 2005, Kim 2006, Moskovitz 2005b, Lee 2006, Kuschel 1999, Hanbauer 2006, Beraud 2002, Vattanaviboon 2005, Ogawa 2006, Mintz 2002, Yermolaieva 2004, Moskovitz 1998, El Hassouni 1999, Skaar 2002, Cabreiro 2009, Boschi-Muller 2008, Roesijadi 2007, Kim 2008, Kim 2007]

References:
[Grimaud 2001] Grimaud, R.; Ezraty, B.; Mitchell, J.K.; Lafitte, D.; Briand, C.; Derrick, P.J.; Barras, F. Repair of oxidized proteins: identification of a new methionine sulfoxide reductase (2001), J. Biol. Chem., 276, 48915-48920.
[Moskovitz 2001] Moskovitz, J.; Bar-Noy, S.; Williams, W.M.; Requena, J.; Berlett, B.S.; Stadtman, E.R. Methionine sulfoxide reductase (MsrA) is a regulator of antioxidant defense and lifespan in mammals (2001), Proc. Natl. Acad. Sci. USA, 98, 12920-12925.
[Brot 1981] Brot, N.; Weissbach, L.; Werth, J.; Weissbach, H. Enzymatic reduction of protein-bound methionine sulfoxide (1981), Proc. Natl. Acad. Sci. USA, 78, 2155-2158.
[Moskovitz 2000] Moskovitz, J.; Poston, J.M.; Berlett, B.S.; Nosworthy, N.J.; Szczepanowski, R.; Stadtman, E.R. Identification and characterization of a putative active site for peptide methionine sulfoxide reductase (MsrA) and its substrate stereospecificity (2000), J. Biol. Chem., 275, 14167-14172.
[Lowther 2000] Lowther, W.T.; Brot, N.; Weissbach, H.; Honek, J.F.; Matthews, B.W. Thiol-disulfide exchange is involved in the catalytic mechanism of peptide methionine sulfoxide reductase (2000), Proc. Natl. Acad. Sci. USA, 97, 6463-6468.
[St.John 2001] St.John, G.; Brot, N.; Ruan, J.; Erdjument-Bromage, H.; Tempst, P.; Weissbach, H.; Nathan, C. Peptide methionine sulfoxide reductase from Escherichia coli and Mycobacterium tuberculosis protects bacteria against oxidative damage from reactive nitrogen intermediates (2001), Proc. Natl. Acad. Sci. USA, 98, 9901-9906.
[Dhandayuthapani 2001] Dhandayuthapani, S.; Blaylock, M.W.; Bebear, C.M.; Rasmussen, W.G.; Baseman, J.B. Peptide methionine sulfoxide reductase (MsrA) is a virulence determinant in Mycoplasma genitalium (2001), J. Bacteriol., 183, 5645-5650.
[Ruan 2002] Ruan, H.; Tang, X.D.; Chen, M.L.; Joiner, M.A.; Sun, G.; Brot, N.; Weissbach, H.; Heinemann, S.H.; Iverson, L.; Wu, C.F.; Hoshi, T. High-quality life extension by the enzyme peptide methionine sulfoxide reductase (2002), Proc. Natl. Acad. Sci. USA, 99, 2748-2753.
[Olry 2002] Olry, A.; Boschi-Muller, S.; Marraud, M.; Sanglier-Cianferani, S.; Van Dorsselear, A.; Branlant, G. Characterization of the methionine sulfoxide reductase activities of PILB, a probable virulence factor from Neisseria meningitidis (2002), J. Biol. Chem., 277, 12016-12022.
[Hansel 2002] Hansel, A.; Kuschel, L.; Hehl, S.; Lemke, C.; Agricola, H.J.; Hoshi, T.; Heinemann, S.H. Mitochondrial targeting of the human peptide methionine sulfoxide reductase (MSRA), an enzyme involved in the repair of oxidized proteins (2002), FASEB J., 16, 911-913.
[Weissbach 2002] Weissbach, H.; Etienne, F.; Hoshi, T.; Heinemann, S.H.; Lowther, W.T.; Matthews, B.; St John, G.; Nathan, C.; Brot, N. Peptide methionine sulfoxide reductase: structure, mechanism of action, and biological function (2002), Arch. Biochem. Biophys., 397, 172-178.
[Lee 2005] Lee, B.C.; Lee, Y.K.; Lee, H.J.; Stadtman, E.R.; Lee, K.H.; Chung, N. Cloning and characterization of antioxidant enzyme methionine sulfoxide-S-reductase from Caenorhabditis elegans (2005), Arch. Biochem. Biophys., 434, 275-281.
[Moskovitz 2002] Moskovitz, J.; Singh, V.K.; Requena, J.; Wilkinson, B.J.; Jayaswal, R.K.; Stadtman, E.R. Purification and characterization of methionine sulfoxide reductases from mouse and Staphylococcus aureus and their substrate stereospecificity (2002), Biochem. Biophys. Res. Commun., 290, 62-65.
[Spector 2003] Spector, D.; Etienne, F.; Brot, N.; Weissbach, H. New membrane-associated and soluble peptide methionine sulfoxide reductases in Escherichia coli (2003), Biochem. Biophys. Res. Commun., 302, 284-289.
[Etienne 2003] Etienne, F.; Resnick, L.; Sagher, D.; Brot, N.; Weissbach, H. Reduction of Sulindac to its active metabolite, sulindac sulfide: assay and role of the methionine sulfoxide reductase system (2003), Biochem. Biophys. Res. Commun., 312, 1005-1010.
[Vougier 2003] Vougier, S.; Mary, J.; Friguet, B. Subcellular localization of methionine sulphoxide reductase A (MsrA): evidence for mitochondrial and cytosolic isoforms in rat liver cells (2003), Biochem. J., 373, 531-537.
[Weissbach 2005] Weissbach, H.; Resnick, L.; Brot, N. Methionine sulfoxide reductases: history and cellular role in protecting against oxidative damage (2005), Biochim. Biophys. Acta, 1703, 203-212.
[Moskovitz 2005a] Moskovitz, J. Methionine sulfoxide reductases: ubiquitous enzymes involved in antioxidant defense, protein regulation, and prevention of aging-associated diseases (2005), Biochim. Biophys. Acta, 1703, 213-219.
[Ezraty 2005] Ezraty, B.; Aussel, L.; Barras, F. Methionine sulfoxide reductases in prokaryotes (2005), Biochim. Biophys. Acta, 1703, 221-229.
[Boschi-Muller 2005] Boschi-Muller, S.; Olry, A.; Antoine, M.; Branlant, G. The enzymology and biochemistry of methionine sulfoxide reductases (2005), Biochim. Biophys. Acta, 1703, 231-238.
[Kauffmann 2005] Kauffmann, B.; Aubry, A.; Favier, F. The three-dimensional structures of peptide methionine sulfoxide reductases: current knowledge and open questions (2005), Biochim. Biophys. Acta, 1703, 249-260.
[Petropoulos 2005] Petropoulos, I.; Friguet, B. Protein maintenance in aging and replicative senescence: a role for the peptide methionine sulfoxide reductases (2005), Biochim. Biophys. Acta, 1703, 261-266.
[Picot 2004] Picot, C.R.; Perichon, M.; Cintrat, J.C.; Friguet, B.; Petropoulos, I. The peptide methionine sulfoxide reductases, MsrA and MsrB (hCBS-1), are downregulated during replicative senescence of human WI-38 fibroblasts (2004), FEBS Lett., 558, 74-78.
[Tamburro 2004] Tamburro, A.; Robuffo, I.; Heipieper, H.J.; Allocati, N.; Rotilio, D.; Di Ilio, C.; Favaloro, B. Expression of glutathione S-transferase and peptide methionine sulphoxide reductase in Ochrobactrum anthropi is correlated to the production of reactive oxygen species caused by aromatic substrates (2004), FEMS Microbiol. Lett., 241, 151-156.
[Taylor 2003] Taylor, A.B.; Benglis, D.M., Jr.; Dhandayuthapani, S.; Hart, P.J. Structure of Mycobacterium tuberculosis methionine sulfoxide reductase A in complex with protein-bound methionine (2003), J. Bacteriol., 185, 4119-4126.
[Antoine 2003] Antoine, M.; Boschi-Muller, S.; Branlant, G. Kinetic characterization of the chemical steps involved in the catalytic mechanism of methionine sulfoxide reductase A from Neisseria meningitidis (2003), J. Biol. Chem., 278, 45352-45357.
[Vougier 2004] Vougier, S.; Mary, J.; Dautin, N.; Vinh, J.; Friguet, B.; Ladant, D. Essential role of methionine residues in calmodulin binding to Bordetelle pertussis adenylate cyclase, as probed by selective oxidation and repair by the peptide methionine sulfoxide reductases (2004), J. Biol. Chem., 279, 30210-30218.
[Singh 2003] Singh, V.K.; Moskovitz, J. Multiple methionine sulfoxide reductase genes in Staphylococcus aureus: expression of activity and roles in tolerance of oxidative stress (2003), Microbiology, 149, 2739-2747.
[Stadtman 2002] Stadtman, E.R.; Moskovitz, J.; Berlett, B.S.; Levine, R.L. Cyclic axidation and reduction of protein methionine residues is an important antioxidant mechanism (2002), Mol. Cell. Biochem., 2347235, 3-9.
[Alamuri 2004] Alamuri, P.; Maier, R.J. Methionine sulphoxide reductase is an important antioxidant enzyme in the gastric pathogen Helicobacter pylori (2004), Mol. Microbiol., 53, 1397-1406.
[Lowther 2002] Lowther, W.T.; Weissbach, H.; Etienne, F.; Brot, N.; Matthews, B.W. The mirrored methionine sulfoxide reductases of Neisseria gonorrhoeae pilB (2002), Nat. Struct. Biol., 9, 348-352.
[Gustavsson 2002] Gustavsson, N.; Kokke, B.P.; Harndahl, U.; Silow, M.; Bechtold, U.; Poghosyan, Z.; Murphy, D.; Boelens, W.C.; Sundby, C. A peptide methionine sulfoxide reductase highly expressed in photosynthetic tissue in Arabidopsis thaliana can protect the chaperone-like activity of a chloroplast-localized small heat shock protein (2002), Plant J., 29, 545-553.
[Koc 2004] Koc, A.; Gasch, A.P.; Rutherford, J.C.; Kim, H.Y.; Gladyshev, V.N. Methionine sulfoxide reductase regulation of yeast lifespan reveals reactive oxygen species-dependent and -independent components of aging (2004), Proc. Natl. Acad. Sci. USA, 101, 7999-8004.
[Kantorow 2004] Kantorow, M.; Hawse, J.R.; Cowell, T.L.; Benhamed, S.; Pizarro, G.O.; Reddy, V.N.; Hejtmancik, J.F. Methionine sulfoxide reductase A is important for lens cell viability and resistance to oxidative stress (2004), Proc. Natl. Acad. Sci. USA, 101, 9654-9659.
[Tete-Favier 2000] Tete-Favier, F.; Cobessi, D.; Leonard, G.A.; Azza, S.; Talfournier, F.; Boschi-Muller, S.; Branlant, G.; Aubry, A. Crystallization and preliminary X-ray diffraction studies of the peptide methionine sulfoxide reductase from Escherichia coli (2000), Acta Crystallogr. Sect. D, 56, 1194-1197.
[Schallreuter 2006] Schallreuter, K.U.; Rubsam, K.; Chavan, B.; Zothner, C.; Gillbro, J.M.; Spencer, J.D.; Wood, J.M. Functioning methionine sulfoxide reductases A and B are present in human epidermal melanocytes in the cytosol and in the nucleus (2006), Biochem. Biophys. Res. Commun., 342, 145-152.
[Kim 2005] Kim, H.Y.; Gladyshev, V.N. Role of structural and functional elements of mouse methionine-S-sulfoxide reductase in its subcellular distribution (2005), Biochemistry, 44, 8059-8067.
[Kim 2006] Kim, H.Y.; Gladyshev, V.N. Alternative first exon splicing regulates subcellular distribution of methionine sulfoxide reductases (2006), BMC Mol. Biol., 7, 11.
[Moskovitz 2005b] Moskovitz, J. Roles of methionine suldfoxide reductases in antioxidant defense, protein regulation and survival (2005), Curr. Pharm. Des., 11, 1451-1457.
[Lee 2006] Lee, J.W.; Gordiyenko, N.V.; Marchetti, M.; Tserentsoodol, N.; Sagher, D.; Alam, S.; Weissbach, H.; Kantorow, M.; Rodriguez, I.R. Gene structure, localization and role in oxidative stress of methionine sulfoxide reductase A (MSRA) in the monkey retina (2006), Exp. Eye Res., 82, 816-827.
[Kuschel 1999] Kuschel, L.; Hansel, A.; Schonherr, R.; Weissbach, H.; Brot, N.; Hoshi, T.; Heinemann, S.H. Molecular cloning and functional expression of a human peptide methionine sulfoxide reductase (hMsrA) (1999), FEBS Lett., 456, 17-21.
[Hanbauer 2006] Hanbauer, I.; Moskovitz, J. The yeast cytosolic thioredoxins are involved in the regulation of methionine sulfoxide reductase A (2006), Free Radic. Biol. Med., 40, 1391-1396.
[Beraud 2002] Beraud, S.; Bersch, B.; Brutscher, B.; Gans, P.; Barras, F.; Blackledge, M. Direct structure determination using residual dipolar couplings: reaction-site conformation of methionine sulfoxide reductase in solution (2002), J. Am. Chem. Soc., 124, 13709-13715.
[Vattanaviboon 2005] Vattanaviboon, P.; Seeanukun, C.; Whangsuk, W.; Utamapongchai, S.; Mongkolsuk, S. Important role for methionine sulfoxide reductase in the oxidative stress response of Xanthomonas campestris pv. phaseoli (2005), J. Bacteriol., 187, 5831-5836.
[Ogawa 2006] Ogawa, F.; Sander, C.S.; Hansel, A.; Oehrl, W.; Kasperczyk, H.; Elsner, P.; Shimizu, K.; Heinemann, S.H.; Thiele, J.J. The repair enzyme peptide methionine-S-sulfoxide reductase is expressed in human epidermis and upregulated by UVA radiation (2006), J. Invest. Dermatol., 126, 1128-1134.
[Mintz 2002] Mintz, K.P.; Moskovitz, J.; Wu, H.; Fives-Taylor, P.M. Peptide methionine sulfoxide reductase (MsrA) is not a major virulence determinant for the oral pathogen Actinobacillus actinomycetemcomitans (2002), Microbiology, 148, 3695-3703.
[Romero 2006] Romero, H.M.; Pell, E.J.; Tien, M. Expression profile analysis and biochemical properties of the peptide methionine sulfoxide reductase A (PMSRA) gene family in Arabidopsis (2006), Plant Sci., 170, 705-714.
[Yermolaieva 2004] Yermolaieva, O.; Xu, R.; Schinstock, C.; Brot, N.; Weissbach, H.; Heinemann, S.H.; Hoshi, T. Methionine sulfoxide reductase A protects neuronal cells against brief hypoxia/reoxygenation (2004), Proc. Natl. Acad. Sci. USA, 101, 1159-1164.
[Moskovitz 1998] Moskovitz, J.; Flescher, E.; Berlett, B.S.; Azare, J.; Poston, J.M.; Stadtman, E.R. Overexpression of peptide-methionine sulfoxide reductase in Saccharomyces cerevisiae and human T cells provides them with high resistance to oxidative stress (1998), Proc. Natl. Acad. Sci. USA, 95, 14071-14075.
[El Hassouni 1999] El Hassouni, M.; Chambost, J.P.; Expert, D.; Van Gijsegem, F.; Barras, F. The minimal gene set member msrA, encoding peptide methionine sulfoxide reductase, is a virulence determinant of the plant pathogen Erwinia chrysanthemi (1999), Proc. Natl. Acad. Sci. USA, 96, 887-892.
[Skaar 2002] Skaar, E.P.; Tobiason, D.M.; Quick, J.; Judd, R.C.; Weissbach, H.; Etienne, F.; Brot, N.; Seifert, H.S. The outer membrane localization of the Neisseria gonorrhoeae MsrA/B is involved in survival against reactive oxygen species (2002), Proc. Natl. Acad. Sci. USA, 99, 10108-10113.
[Cabreiro 2009] Cabreiro, F.; Picot, C.R.; Perichon, M.; Friguet, B.; Petropoulos, I. Overexpression of methionine sulfoxide reductases A and B2 protects MOLT-4 cells against zinc-induced oxidative stress (2009), Antioxid. Redox Signal., 11, 215-225.
[Boschi-Muller 2008] Boschi-Muller, S.; Gand, A.; Branlant, G. The methionine sulfoxide reductases: Catalysis and substrate specificities (2008), Arch. Biochem. Biophys., 474, 266-273.
[Roesijadi 2007] Roesijadi, G.; Rezvankhah, S.; Binninger, D.M.; Weissbach, H. Ecdysone induction of MsrA protects against oxidative stress in Drosophila (2007), Biochem. Biophys. Res. Commun., 354, 511-516.
[Kim 2008] Kim, H.Y.; Kim, J.R. Thioredoxin as a reducing agent for mammalian methionine sulfoxide reductases B lacking resolving cysteine (2008), Biochem. Biophys. Res. Commun., 371, 490-494.
[Kim 2007] Kim, H.Y.; Gladyshev, V.N. Methionine sulfoxide reductases: selenoprotein forms and roles in antioxidant protein repair in mammals (2007), Biochem. J., 407, 321-329.
[Cabreiro 2007] Cabreiro, F.; Picot, C.R.; Perichon, M.; Mary, J.; Friguet, B.; Petropoulos, I. Identification of proteins undergoing expression level modifications in WI-38 SV40 fibroblasts overexpressing methionine sulfoxide reductase A (2007), Biochimie, 89, 1388-1395.
[Lei 2007] Lei, K.F.; Wang, Y.F.; Zhu, X.Q.; Lu, P.C.; Sun, B.S.; Jia, H.L.; Ren, N.; Ye, Q.H.; Sun, H.C.; Wang, L.; Tang, Z.Y.; Qin, L.X. Identification of MSRA gene on chromosome 8p as a candidate metastasis suppressor for human hepatitis B virus-positive hepatocellular carcinoma (2007), BMC Cancer, 7, 172.
[Pal 2007] Pal, R.; Oien, D.B.; Ersen, F.Y.; Moskovitz, J. Elevated levels of brain-pathologies associated with neurodegenerative diseases in the methionine sulfoxide reductase A knockout mouse (2007), Exp. Brain Res., 180, 765-774.
[Liu 2008] Liu, F.; Hindupur, J.; Nguyen, J.L.; Ruf, K.J.; Zhu, J.; Schieler, J.L.; Bonham, C.C.; Wood, K.V.; Davisson, V.J.; Rochet, J.C. Methionine sulfoxide reductase A protects dopaminergic cells from Parkinsons disease-related insults (2008), Free Radic. Biol. Med., 45, 242-255.
[Haenold 2007] Haenold, R.; Wassef, R.; Hansel, A.; Heinemann, S.H.; Hoshi, T. Identification of a new functional splice variant of the enzyme methionine sulphoxide reductase A (MSRA) expressed in rat vascular smooth muscle cells (2007), Free Radic. Res., 41, 1233-1245.
[Gand 2007] Gand, A.; Antoine, M.; Boschi-Muller, S.; Branlant, G. Characterization of the amino acids involved in substrate specificity of methionine sulfoxide reductase A (2007), J. Biol. Chem., 282, 20484-20491.
[Wassef 2007] Wassef, R.; Haenold, R.; Hansel, A.; Brot, N.; Heinemann, S.H.; Hoshi, T. Methionine sulfoxide reductase A and a dietary supplement S-methyl-L-cysteine prevent Parkinsons-like symptoms (2007), J. Neurosci., 27, 12808-12816.
[Minniti 2009] Minniti, A.N.; Cataldo, R.; Trigo, C.; Vasquez, L.; Mujica, P.; Leighton, F.; Inestrosa, N.C.; Aldunate, R. Methionine sulfoxide reductase A expression is regulated by the DAF-16/FOXO pathway in Caenorhabditis elegans (2009), Aging Cell, 8, 690-705.
[Ogawa 2010] Ogawa, F.; Shimizu, K.; Hara, T.; Muroi, E.; Komura, K.; Takenaka, M.; Hasegawa, M.; Fujimoto, M.; Takehara, K.; Sato, S. Autoantibody against one of the antioxidant repair enzymes, methionine sulfoxide reductase A, in systemic sclerosis: association with pulmonary fibrosis and vascular damage (2010), Arch. Dermatol. Res., 302, 27-35.
[Brennan 2009] Brennan, L.A.; Lee, W.; Giblin, F.J.; David, L.L.; Kantorow, M. Methionine sulfoxide reductase A (MsrA) restores alpha-crystallin chaperone activity lost upon methionine oxidation (2009), Biochim. Biophys. Acta, 1790, 1665-1672.
[Salmon 2009] Salmon, A.B.; Perez, V.I.; Bokov, A.; Jernigan, A.; Kim, G.; Zhao, H.; Levine, R.L.; Richardson, A. Lack of methionine sulfoxide reductase A in mice increases sensitivity to oxidative stress but does not diminish life span (2009), FASEB J., 23, 3601-3608.
[Soriani 2009] Soriani, F.M.; Kress, M.R.; Fagundes de Gouvea, P.; Malavazi, I.; Savoldi, M.; Gallmetzer, A.; Strauss, J.; Goldman, M.H.; Goldman, G.H. Functional characterization of the Aspergillus nidulans methionine sulfoxide reductases (msrA and msrB) (2009), Fungal Genet. Biol., 46, 410-417.
[Pascual 2009] Pascual, I.; Larrayoz, I.M.; Rodriguez, I.R. Retinoic acid regulates the human methionine sulfoxide reductase A (MSRA) gene via two distinct promoters (2009), Genomics, 93, 62-71.
[Le 2009] Le, H.T.; Chaffotte, A.F.; Demey-Thomas, E.; Vinh, J.; Friguet, B.; Mary, J. Impact of hydrogen peroxide on the activity, structure, and conformational stability of the oxidized protein repair enzyme methionine sulfoxide reductase A (2009), J. Mol. Biol., 393, 58-66.
[Oien 2010] Oien, D.B.; Osterhaus, G.L.; Lundquist, B.L.; Fowler, S.C.; Moskovitz, J. Caloric restriction alleviates abnormal locomotor activity and dopamine levels in the brain of the methionine sulfoxide reductase A knockout mouse (2010), Neurosci. Lett., 468, 38-41.
[Kim 2009] Kim, H.Y.; Zhang, Y.; Lee, B.C.; Kim, J.R.; Gladyshev, V.N. The selenoproteome of Clostridium sp. OhILAs: characterization of anaerobic bacterial selenoprotein methionine sulfoxide reductase A (2009), Proteins, 74, 1008-1017.
[Kwak 2010] Kwak, G.H.; Choi, S.H.; Kim, H.Y. Dimethyl sulfoxide elevates hydrogen peroxide-mediated cell death in Saccharomyces cerevisiae by inhibiting the antioxidant function of methionine sulfoxide reductase A (2010), BMB Rep., 43, 622-628.
[Zhao 2010] Zhao, H.; Kim, G.; Liu, C.; Levine, R.L. Transgenic mice overexpressing methionine sulfoxide reductase A: characterization of embryonic fibroblasts (2010), Free Radic. Biol. Med., 49, 641-648.
[Arias 2010] Arias, D.G.; Cabeza, M.S.; Erben, E.D.; Carranza, P.G.; Lujan, H.D.; Tellez Inon, M.T.; Iglesias, A.A.; Guerrero, S.A. Functional characterization of methionine sulfoxide reductase A from Trypanosoma spp. (2010), Free Radic. Biol. Med., 50, 37-46.
[Kim 2013] Kim, J.I.; Choi, S.H.; Jung, K.J.; Lee, E.; Kim, H.Y.; Park, K.M. Protective role of methionine sulfoxide reductase A against ischemia/reperfusion injury in mouse kidney and its involvement in the regulation of trans-sulfuration pathway (2013), Antioxid. Redox Signal., 18, 2241-2250.
[Kwak 2012] Kwak, G.H.; Hwang, K.Y.; Kim, H.Y. Analyses of methionine sulfoxide reductase activities towards free and peptidyl methionine sulfoxides (2012), Arch. Biochem. Biophys., 527, 1-5.
[Dokainish 2013] Dokainish, H.M.; Gauld, J.W. A molecular dynamics and quantum mechanics/molecular mechanics study of the catalytic reductase mechanism of methionine sulfoxide reductase A: formation and reduction of a sulfenic acid (2013), Biochemistry, 52, 1814-1827.
[Couturier 2012] Couturier, J.; Vignols, F.; Jacquot, J.P.; Rouhier, N. Glutathione- and glutaredoxin-dependent reduction of methionine sulfoxide reductase A (2012), FEBS Lett., 586, 3894-3899.
[Lim 2013] Lim, J.C.; Kim, G.; Levine, R.L. Stereospecific oxidation of calmodulin by methionine sulfoxide reductase A (2013), Free Radic. Biol. Med., 61C, 257-264.
[Lim 2012] Lim, J.C.; Gruschus, J.M.; Ghesquiere, B.; Kim, G.; Piszczek, G.; Tjandra, N.; Levine, R.L. Characterization and solution structure of mouse myristoylated methionine sulfoxide reductase A (2012), J. Biol. Chem., 287, 25589-25595.
[Jia 2011] Jia, P.; Zhang, C.; Jia, Y.; Webster, K.A.; Huang, X.; Kochegarov, A.A.; Lemanski, S.L.; Lemanski, L.F. Identification of a truncated form of methionine sulfoxide reductase A expressed in mouse embryonic stem cells (2011), J. Biomed. Sci., 18, 46.
[Lim 2011] Lim, J.C.; You, Z.; Kim, G.; Levine, R.L. Methionine sulfoxide reductase A is a stereospecific methionine oxidase (2011), Proc. Natl. Acad. Sci. USA, 108, 10472-10477.
[Dai 2012] Dai, C.; Han, W.; Wang, M.H. Two highly homologous methionine sulfoxide reductase A from tomato (Solanum lycopersicum), exhibit distinct catalytic properties (2012), Protein J., 31, 285-292.
[Liu 2013] Liu, L.; Wang, M.H. Expression and biological properties of a novel methionine sulfoxide reductase A in tobacco (Nicotiana tabacum) (2013), Protein J., 32, 266-274.
[Kim 2014] Kim, J.Y.; Kim, Y.; Kwak, G.H.; Oh, S.Y.; Kim, H.Y. Over-expression of methionine sulfoxide reductase A in the endoplasmic reticulum increases resistance to oxidative and ER stresses (2014), Acta Biochim. Biophys. Sin. (Shanghai), 46, 415-419 .
[Moskovitz 2016] Moskovitz, J.; Du, F.; Bowman, C.F.; Yan, S.S. Methionine sulfoxide reductase A affects beta-amyloid solubility and mitochondrial function in a mouse model of Alzheimer's disease (2016), Am. J. Physiol. Endocrinol. Metab., 310, E388-E393 .
[Minniti 2015] Minniti, A.N.; Arrazola, M.S.; Bravo-Zehnder, M.; Ramos, F.; Inestrosa, N.C.; Aldunate, R. The protein oxidation repair enzyme methionine sulfoxide reductase a modulates Abeta aggregation and toxicity in vivo (2015), Antioxid. Redox Signal., 22, 48-62 .
[Enache 2013] Enache, T.; Oliveira-Brett, A. Peptide methionine sulfoxide reductase A (MsrA) Direct electrochemical oxidation on carbon electrodes (2013), Bioelectrochemistry, 89, 11-18 .
[Wu 2013] Wu, P.; Zhang, Z.; Guan, X.; Li, Y.; Zeng, J.; Zhang, J.; Long, L.; Hu, Z.; Wang, F.; Chen, J. A specific and rapid colorimetric method to monitor the activity of methionine sulfoxide reductase A (2013), Enzyme Microb. Technol., 53, 391-397 .
[Sansom 2013] Sansom, F.M.; Tang, L.; Ralton, J.E.; Saunders, E.C.; Naderer, T.; McConville, M.J. Leishmania major methionine sulfoxide reductase A is required for resistance to oxidative stress and efficient replication in macrophages (2013), PLoS ONE, 8, e56064 .
[Jiang 2020] Jiang, B.; Adams, Z.; Moonah, S.; Shi, H.; Maupin-Furlow, J.; Moskovitz, J. The antioxidant enzyme methionine sulfoxide reductase A (MsrA) interacts with Jab1/CSN5 and regulates its function (2020), Antioxidants (Basel), 9, 452 .
[Singh 2017b] Singh, M.P.; Kim, K.Y.; Kwak, G.H.; Baek, S.H.; Kim, H.Y. Methionine sulfoxide reductase A protects against lipopolysaccharide-induced septic shock via negative regulation of the proinflammatory responses (2017), Arch. Biochem. Biophys., 631, 42-48 .
[Singh 2017c] Singh, M.P.; Kwak, G.H.; Kim, K.Y.; Kim, H.Y. Methionine sulfoxide reductase A protects hepatocytes against acetaminophen-induced toxicity via regulation of thioredoxin reductase 1 expression (2017), Biochem. Biophys. Res. Commun., 487, 695-701 .
[Sarkhel 2017] Sarkhel, R.; Rajan, P.; Gupta, A.K.; Kumawat, M.; Agarwal, P.; Shome, A.; Puii, L.; Mahawar, M. Methionine sulfoxide reductase A of Salmonella Typhimurium interacts with several proteins and abets in its colonization in the chicken (2017), Biochim. Biophys. Acta Gen. Subj., 1861, 3238-3245 .
[Sasoni 2021] Sasoni, N.; Hartman, M.; Guerrero, S.; Iglesias, A.; Arias, D. Functional characterization of methionine sulfoxide reductases from Leptospira interrogans (2021), Biochim. Biophys. Acta Proteins Proteom., 1869, 140575 .
[Peng 2018] Peng, L.; Wen, Y.; Chen, Y.; Yuan, Z.; Zhou, Y.; Cheng, X.; Chen, Y.; Yang, J. Biocatalytic preparation of chiral sulfoxides through asymmetric reductive resolution by methionine sulfoxide reductase A (2018), ChemCatChem, 10, 3284-3290 .
[Liu 2017] Liu, Y.; Chong, L.; Li, X.; Tang, P.; Liu, P.; Hou, C.; Zhang, X.; Li, R. Astragaloside IV rescues MPP+-induced mitochondrial dysfunction through upregulation of methionine sulfoxide reductase A (2017), Exp. Ther. Med., 14, 2650-2656 .
[Deng 2018] Deng, Y.; Jiang, B.; Rankin, C.L.; Toyo-Oka, K.; Richter, M.L.; Maupin-Furlow, J.A.; Moskovitz, J. Methionine sulfoxide reductase A (MsrA) mediates the ubiquitination of 14-3-3 protein isotypes in brain (2018), Free Radic. Biol. Med., 129, 600-607 .
[Das 2020] Das, K.; Garnica, O.; Flores, J.; Dhandayuthapani, S. Methionine sulfoxide reductase A (MsrA) modulates cells and protects against Mycoplasma genitalium induced cytotoxicity (2020), Free Radic. Biol. Med., 152, 323-335 .
[Arias 2020] Arias, D.G.; Cabeza, M.S.; Echarren, M.L.; Faral-Tello, P.; Iglesias, A.A.; Robello, C.; Guerrero, S.A. On the functionality of a methionine sulfoxide reductase B from Trypanosoma cruzi (2020), Free Radic. Biol. Med., 158, 96-114 .
[Yang 2017] Yang, J.; Yuan, Z.; Zhou, Y.; Zhao, J.; Yang, M.; Cheng, X.; Ou, G.; Chen, Y. Asymmetric reductive resolution of racemic sulfoxides by recombinant methionine sulfoxide reductase from a Pseudomonas monteilii strain (2017), J. Mol. Catal. B, 133, S588-S592 .
[Fu 2017] Fu, X.; Adams, Z.; Liu, R.; Hepowit, N.L.; Wu, Y.; Bowmann, C.F.; Moskovitz, J.; Maupin-Furlow, J.A. Methionine sulfoxide reductase A (MsrA) and its function in ubiquitin-like protein modification in archaea (2017), mBio, 8, e01169-17 .
[Yang 2019] Yang, J.; Wen, Y.; Peng, L.; Chen, Y.; Cheng, X.; Chen, Y. Identification of MsrA homologues for the preparation of (R)-sulfoxides at high substrate concentrations (2019), Org. Biomol. Chem., 17, 3381-3388 .